# Thyroid eye disease
KEGG disease H02402
Also called: Graves ophthalmopathy
Category: Immune system disease

Thyroid eye disease (TED), also called Graves ophthalmopathy, is an autoimmune disorder of the retrobulbar tissue. It is the most frequent extrathyroidal manifestation of Graves disease. Although TED is often associated with hyperthyroidism, it may occur in primary hypothyroidism, and sometimes in euthyroid individuals.

[Drugs]
Teprotumumab

[Classification]
Human diseases in ICD-11 classification > 05 Endocrine, nutritional or metabolic diseases > Endocrine diseases > Disorders of the thyroid gland or thyroid hormones system > 5A02  Thyrotoxicosis

[Cross-references]
ICD-11: 5A02.0
MeSH: D049970
OMIM: 275000

[References]
Weiler DL. Thyroid eye disease: a review. Clin Exp Optom 100:20-25 (2017) doi:10.1111/cxo.12472
Mallika P et al. Thyroid associated ophthalmopathy - a review. Malays Fam Physician 4:8-14 (2009)
Marcocci C et al. Comparison of the effectiveness and tolerability of intravenous or oral glucocorticoids associated with orbital radiotherapy in the management of severe  Graves' ophthalmopathy: results of a prospective, single-blind, randomized study. J Clin Endocrinol Metab 86:3562-7 (2001) doi:10.1210/jcem.86.8.7737
